Automatic matches of the figure's words to Homo sapiens gene names (unchecked): XPC, DSP, NOX1

Caption: Lentivirus-mediated XPC silencing in normal human keratinocytes impairs DNA repair efficiency. To evade damaged base–induced cell-death apoptosis, some cells use bypass repair systems (such as NHEJ repair). Activation of the DNA-PK pathway results in upregulation of the AKT pathway, which in turn activates NADPH oxidase. Cytoplasmic ROS generation will consequently increase, leading to enhanced oxidation of nuclear and mitochondrial DNA, followed by the induction of mtDNA deletions, mitochondrial ROS, and alterations in mitochondrial bioenergetics. Meanwhile, it is likely that increased cytoplasmic ROS enhances the mutation of oncogenes and/or tumor suppressor genes, leading to aberrant cell-cycle progression, enhanced cell proliferation, and tumorigenesis.
Paper: XPC silencing in normal human keratinocytes triggers metabolic alterations that drive the formation of squamous cell carcinomas. Hamid Reza Rezvani, et al. J Clin Invest. 2011 Jan 4;121(1):195-211. PMC3007130, F8
Pathway figure: XPC silencing in normal human keratinocytes triggers metabolic alterations that drive the formation of squamous cell carcinomas
